Type: small molecule
Organism: Homo sapiens

Curated causal relations that act on it:
ceramide (small molecule) up-regulates the quantity of [this small molecule] as its precursor.
  Evidence (PMID 18184806; Homo sapiens): Ceramide is a common precursor for both sphingomyelin and glycosphingolipids, which are ubiquitous components of membranes in mammalian cells and play important roles in cell growth, differentiation, and apoptosis

Regulated entity: glycosphingolipid
Identifier: CHEBI:24402